Sulfur Metabolism (SMP0000939, PW000922)

Organism: Escherichia coli
Category: Metabolite Pathway / Metabolic

Description:
The sulfur metabolism pathway starts in three possible ways. The first is the uptake of sulfate through an active transport reaction via a sulfate transport system containing an ATP-binding protein which hydrolyses ATP. Sulfate is converted by the sulfate adenylyltransferase enzymatic complex to adenosine phosphosulfate through the addition of adenine from a molecule of ATP, along with one phosphate group. Adenosine phosphosulfate is further converted to phoaphoadenosine phosphosulfate through an ATP hydrolysis and dehydrogenation reaction by the adenylyl-sulfate kinase. Phoaphoadenosine phosphosulfate is finally dehydrogenated and converted to sulfite by phosphoadenosine phosphosulfate reductase. This reaction requires magnesium, and adenosine 3',5'-diphosphate is the bi-product. A thioredoxin is also oxidized. Sulfite can also be produced from the dehydrogenation of cyanide along with the conversion of thiosulfate to thiocyanate by the thiosulfate sulfurtransferase enzymatic complex. Sulfite next undergoes a series of reactions that lead to the production of pyruvic acid, which is a precursor for pathways such as gluconeogenesis. The first reaction in this series is the conversion of sulfite to hydrogen sulfide through hygrogenation and the deoxygenation of sulfite to form a water molecule. The reaction is catalyzed by the sulfite reductase [NADPH] flavoprotein alpha and beta components. Siroheme, 4Fe-4S, flavin mononucleotide, and FAD function as cofactors or prosthetic groups. Hydrogen sulfide next undergoes dehydrogenation in a reversible reaction to form L-Cysteine and acetic acid, via the cysteine synthase complex and the coenzyme pyridoxal 5'-phosphate. L-Cysteine is dehydrogenated and converted to 2-aminoacrylic acid (a bronsted acid) and hydrogen sulfide(which may be reused) by a larger enzymatic complex composed of cysteine synthase A/B, protein malY, cystathionine-β-lyase, and tryptophanase, along with the coenzyme pyridoxal 5'-phosphate. 2-aminoacrylic acid isomerizes to 2-iminopropanoate, which along with a water molecule and a hydrogen ion is lastly converted to pyruvic acid and ammonium in a spontaneous fashion. The second possible initial starting point for sulfur metabolism is the import of taurine(an alternate sulfur source) into the cytoplasm via the taurine ABC transporter complex. Taurine, oxoglutaric acid, and oxygen are converted to sulfite by the alpha-ketoglutarate-dependent taurine dioxygenase. Carbon dioxide, succinic acid, and aminoacetaldehyde are bi-products of this reaction. Sulfite next enters pyruvic acid synthesis as already described. The third variant of sulfur metabolism starts with the import of an alkyl sulfate into the cytoplasm via an aliphatic sulfonate ABC transporter complex which hydrolyses ATP. The alkyl sulfate is dehydrogenated and along with oxygen is converted to sulfite and an aldehyde by the FMNH2-dependent alkanesulfonate monooxygenase enzyme. Water and flavin mononucleotide(which is used in a subsequent reaction as a prosthetic group) are also produced. Sulfite is next converted to pyruvic acid by the process already described.

Reactions and transport:
1. Transport: Taurine [Periplasmic Space] => Taurine [Cytosol]; transporter: taurine ABC transporter (tauA, tauB, tauC)
2. Oxygen + Oxoglutaric acid + Taurine => Hydrogen Ion + Succinic acid + Carbon dioxide + Aminoacetaldehyde + Sulfite; catalyst: Alpha-ketoglutarate-dependent taurine dioxygenase (tauD); EC 1.14.11.17; in Cytosol
3. Sulfite + 5 Hydrogen Ion + 3 NADPH => 3 Water + Hydrogen sulfide + NADP; catalyst: sulfite reductase (cysI, cysJ); EC 1.8.1.2
4. Hydrogen sulfide + O-Acetylserine <=> Hydrogen Ion + L-Cysteine + Acetic acid; catalyst: O-acetylserine sulfhydrylase A (cysK), cysteine synthase B (cysM); EC 2.5.1.47
5. L-Cysteine => Hydrogen sulfide + Hydrogen Ion + 2-Aminoacrylic acid; catalyst: O-acetylserine sulfhydrylase A (cysK), cystathionine-β-lyase / L-cysteine desulfhydrase (metC), bifunctional β-cystathionase, PLP-dependent and regulator of maltose regulon (malY), cysteine synthase B (cysM), tryptophanase / L-cysteine desulfhydrase (tnaA)
6. 2-Aminoacrylic acid => 2-iminopropanoate; spontaneous
7. Water + 2-iminopropanoate + Hydrogen Ion => Ammonium + Pyruvic acid; spontaneous
8. Transport: alkylsulfonate [Periplasmic Space] => alkylsulfonate [Cytosol]; transporter: aliphatic sulfonate ABC transporter (ssuA, ssuC, ssuB)
9. FMNH2 + Oxygen + alkylsulfonate => Sulfite + Water + 2 Hydrogen Ion + Flavin Mononucleotide + Betaine aldehyde; catalyst: alkanesulfonate monooxygenase, FMNH2-dependent (ssuD); EC 1.14.14.5
10. Adenosine triphosphate [Cytosol] + Water [Cytosol] + Sulfate [Periplasmic Space] => Adenosine diphosphate [Cytosol] + Phosphate [Cytosol] + Hydrogen Ion [Cytosol] + Sulfate [Cytosol]; catalyst: sulfate / thiosulfate / selenate / selenite ABC transporter CysAUWSbp (cysU, sbp, cysA, cysW) in Inner Membrane
11. Hydrogen Ion + Sulfate + Adenosine triphosphate => Adenosine phosphosulfate + Pyrophosphate; catalyst: sulfate adenylyltransferase (cysD, cysN); EC 2.7.7.4
12. Adenosine phosphosulfate + Adenosine triphosphate => Adenosine diphosphate + Hydrogen Ion + Phosphoadenosine phosphosulfate; catalyst: adenylylsulfate kinase (cysC); EC 2.7.1.25
13. Phosphoadenosine phosphosulfate + Water <=> Phosphate + Adenosine phosphosulfate; catalyst: 3'(2'),5'-bisphosphate nucleotidase cysQ (cysQ); EC 3.1.3.7; in Cytosol
14. reduced thioredoxin + Phosphoadenosine phosphosulfate => Sulfite + oxidized thioredoxin + Hydrogen Ion + Adenosine 3',5'-diphosphate; catalyst: 3'-phospho-adenylylsulfate reductase (cysH); EC 1.8.4.8
15. Cyanide + Thiosulfate => Thiocyanate + Sulfite + Hydrogen Ion; catalyst: thiosulfate sulfurtransferase (ygaP, sseA, glpE, pspE); EC 2.8.1.1

Linked pathways:
Porphyrin Metabolism (SMP0000953); Glycolysis and Pyruvate Dehydrogenase (SMP0000807) via Pyruvic acid

Proteins:
Taurine import ATP-binding protein TauB (tauB, Q47538); Alpha-ketoglutarate-dependent taurine dioxygenase (tauD, P37610); Sulfite reductase [NADPH] flavoprotein alpha-component (cysJ, P38038); Cysteine synthase B (cysM, P16703); Sulfate/thiosulfate import ATP-binding protein cysA (cysA, P16676); Phosphoadenosine phosphosulfate reductase (cysH, P17854); Sulfite reductase [NADPH] hemoprotein beta-component (cysI, P17846); Thiosulfate sulfurtransferase glpE (glpE, P0A6V5); Aliphatic sulfonates import ATP-binding protein SsuB (ssuB, P0AAI1); Sulfate adenylyltransferase subunit 2 (cysD, P21156); Taurine-binding periplasmic protein (tauA, Q47537); Thiosulfate sulfurtransferase PspE (pspE, P23857); Cysteine synthase A (cysK, P0ABK5); Putative aliphatic sulfonates transport permease protein ssuC (ssuC, P75851); Sulfate transport system permease protein cysW (cysW, P0AEB0); Tryptophanase (tnaA, P0A853); Taurine transport system permease protein tauC (tauC, Q47539); Sulfate-binding protein (sbp, P0AG78); Putative aliphatic sulfonates-binding protein (ssuA, P75853); Cystathionine beta-lyase metC (metC, P06721); Sulfate transport system permease protein cysT (cysU, P16701); Alkanesulfonate monooxygenase (ssuD, P80645); Adenylyl-sulfate kinase (cysC, P0A6J1); 3-mercaptopyruvate sulfurtransferase (sseA, P31142); 3'(2'),5'-bisphosphate nucleotidase cysQ (cysQ, P22255); Inner membrane protein YgaP (ygaP, P55734); Protein malY (malY, P23256); Sulfate adenylyltransferase subunit 1 (cysN, P23845)

Metabolites:
2-Aminoacrylic acid; 2-iminopropanoate; Acetic acid; Adenosine 3',5'-diphosphate; Adenosine diphosphate; Adenosine phosphosulfate; Adenosine triphosphate; Aminoacetaldehyde; Ammonium; Carbon dioxide; Cyanide; FMNH2; Flavin Mononucleotide; Hydrogen Ion; Hydrogen sulfide; L-Cysteine; NADP; NADPH; O-Acetylserine; Oxoglutaric acid; Oxygen; Phosphate; Phosphoadenosine phosphosulfate; Pyrophosphate; Pyruvic acid; Succinic acid; Sulfate; Sulfite; Taurine; Thiocyanate; Thiosulfate; Water; alkylsulfonate; oxidized thioredoxin; reduced thioredoxin; Betaine aldehyde

References:
PMID 8117661, PMID 3158524, PMID 2002055, PMID 8346018, PMID 2188958, PMID 9205837, PMID 9278503, PMID 2185135, PMID 1316900, PMID 16738553, PMID 1332767, PMID 1729235, PMID 7493934